A KEGG ortholog group

## Reactions catalysed
* Progesterone + [Reduced NADPH---hemoprotein reductase] + Oxygen <=> 17alpha-Hydroxyprogesterone + [Oxidized NADPH---hemoprotein reductase] + H2O (R02211)
* Pregnenolone + [Reduced NADPH---hemoprotein reductase] + Oxygen <=> 17alpha-Hydroxypregnenolone + [Oxidized NADPH---hemoprotein reductase] + H2O (R03783)
* 21-Deoxycortisol + [Oxidized NADPH---hemoprotein reductase] + H2O <=> 11beta-Hydroxyprogesterone + [Reduced NADPH---hemoprotein reductase] + Oxygen (R04852)
* 20alpha-Hydroxycholesterol + [Reduced NADPH---hemoprotein reductase] + Oxygen <=> 17alpha,20alpha-Dihydroxycholesterol + [Oxidized NADPH---hemoprotein reductase] + H2O (R04853)
* 17alpha-Hydroxypregnenolone + [Reduced NADPH---hemoprotein reductase] + Oxygen <=> Dehydroepiandrosterone + Acetate + [Oxidized NADPH---hemoprotein reductase] + H2O (R08517)
* 17alpha-Hydroxyprogesterone + [Reduced NADPH---hemoprotein reductase] + Oxygen <=> Androstenedione + Acetate + [Oxidized NADPH---hemoprotein reductase] + H2O (R08518)
* 5alpha-Pregnane-3,20-dione + [Reduced NADPH---hemoprotein reductase] + Oxygen <=> 5alpha-Pregnan-17alpha-ol-3,20-dione + [Oxidized NADPH---hemoprotein reductase] + H2O (R13212)
* Allopregnanolone + [Reduced NADPH---hemoprotein reductase] + Oxygen <=> 5alpha-Pregnane-3alpha,17alpha-diol-20-one + [Oxidized NADPH---hemoprotein reductase] + H2O (R13213)
* 5alpha-Pregnane-3alpha,17alpha-diol-20-one + [Reduced NADPH---hemoprotein reductase] + Oxygen <=> Androsterone + Acetate + [Oxidized NADPH---hemoprotein reductase] + H2O (R13218)
* 21-Deoxycortisol + [Reduced NADPH---hemoprotein reductase] + Oxygen <=> 11beta-Hydroxyandrost-4-ene-3,17-dione + Acetate + [Oxidized NADPH---hemoprotein reductase] + H2O (R13460)

## Pathways
* Steroid hormone biosynthesis (map00140)
* Metabolic pathways (map01100)
* map04900 (map04900)
* Ovarian steroidogenesis (map04913)
* Prolactin signaling pathway (map04917)
* Cortisol synthesis and secretion (map04927)
* Cushing syndrome (map04934)

## Modules
* C21-Steroid hormone biosynthesis, progesterone => cortisol/cortisone (M00109)
* C19/C18-Steroid hormone biosynthesis, pregnenolone => androstenedione => estrone (M00110)
* C19-Steroid hormone biosynthesis, pregnenolone => testosterone => dihydrotestosterone (M00976)
* C19-Steroid hormone biosynthesis (androgen backdoor pathway), pregnenolone => androsterone => dihydrotestosterone (M00977)

## Diseases
* Congenital adrenal hyperplasia (H00216)

## Functional classification
* KEGG Orthology (KO) > Brite Hierarchies > Protein families: metabolism > Cytochrome P450
* Enzymes > 1. Oxidoreductases > 1.14  Acting on paired donors, with incorporation or reduction of molecular oxygen > 1.14.14  With reduced flavin or flavoprotein as one donor, and incorporation of one atom of oxygen into the other donor > 1.14.14.19  steroid 17alpha-monooxygenase
* Enzymes > 1. Oxidoreductases > 1.14  Acting on paired donors, with incorporation or reduction of molecular oxygen > 1.14.14  With reduced flavin or flavoprotein as one donor, and incorporation of one atom of oxygen into the other donor > 1.14.14.32  17alpha-hydroxyprogesterone deacetylase
* Cytochrome P450 > Cytochrome P450, animal type > CYP17 family

This ortholog is steroid 17alpha-monooxygenase / 17alpha-hydroxyprogesterone deacetylase.
KEGG ortholog K00512
Symbol: CYP17A
EC: 1.14.14.19, 1.14.14.32

## Genes in model organisms
* Homo sapiens (human): CYP17A1
* Mus musculus (house mouse): Cyp17a1
* Rattus norvegicus (rat): Cyp17a1
* Danio rerio (zebrafish): cyp17a1, cyp17a2

## Cross-references
* GO: 0004508 0047442

## References
* Chung BC et al. Cytochrome P450c17 (steroid 17 alpha-hydroxylase/17,20 lyase): cloning of human adrenal and testis cDNAs indicates the same gene is expressed in both tissues. Proc Natl Acad Sci U S A 84:407-11 (1987) PMID:3025870 [CYP17A1]
* Zhou LY et al. A novel type of P450c17 lacking the lyase activity is responsible for C21-steroid biosynthesis in the fish ovary and head kidney. Endocrinology 148:4282-91 (2007) PMID:17569754 [CYP17A2]
